Vehicle Emissions
Bos taurus, Comparative Toxicogenomics Database, MeSH D001335

Vehicle Emissions results in increased oxidation of protein:
- ALB (PMID 24161433)

Interactions in context:
- [Vehicle Emissions co-treated with ALB protein] results in increased reduction of 8-Hydroxy-2'-Deoxyguanosine (PMID 24161433)
